L-tryptophyl-[protein] + (2E)-geranyl diphosphate = (2S,3R)-3-geranyl-2,3-dihydro-2,N(alpha)-cyclo-L-tryptophyl-[protein] + diphosphate
Rhea reaction RHEA:59492

Left side:
- L-tryptophyl-[protein]: GENERIC:15365; reactive part L-tryptophan residue (CHEBI:29954)
- (2E)-geranyl diphosphate [geranyl diphosphate(3−)]: CHEBI:58057; formula C10H17O7P2, charge -3; SMILES CC(C)=CCC/C(C)=C/COP(=O)([O-])OP(=O)([O-])[O-]
Right side:
- (2S,3R)-3-geranyl-2,3-dihydro-2,N(alpha)-cyclo-L-tryptophyl-[protein]: GENERIC:15366; reactive part (2S,3R)-3-geranyl-2,3-dihydro-2,N(alpha)-cyclo-L-tryptophan residue (CHEBI:141127)
- diphosphate [diphosphate(3−)]: CHEBI:33019; formula HO7P2, charge -3; SMILES O=P([O-])([O-])OP(=O)([O-])O
Reaction SMILES (left to right): *N[C@@H](CC1=CNC2=C1C=CC=C2)C(*)=O.CC(C)=CCC/C(C)=C/COP(=O)([O-])OP(=O)([O-])[O-]>>*C(=O)[C@@H]1C[C@]2(C/C=C(\C)CCC=C(C)C)C3=C/C=C\C=C\3N[C@]2([H])N1*.O=P([O-])([O-])OP(=O)([O-])O
Status: approved, chemically balanced.

Enzymes curated in Swiss-Prot (1 proteins, 1 organisms):
- Bacillus spizizenii (Bacillus subtilis subsp. spizizenii): comQ, Tryptophan prenyltransferase ComQ (P0DV09; physiological direction left-to-right; experimental; PMID:22197102, PMID:25036949, PMID:31670609)

Literature: PMID:22197102, PMID:31670609
